PI3K/Akt/mTOR pathway
Targeting the PI3K/Akt/mTOR pathway for breast cancer therapy. Justin Cidado, et al. J Mammary Gland Biol Neoplasia. ;17(0):205-216. PMC3724399, F1

The PI3K/Akt/mTOR pathway. Activation of a receptor tyrosine kinase (RTK) leads to increased activity of PI3 kinase complexes (p85 and p110) which in turn converts phosphatidylinositol-4,5-bisphosphate (PIP2) to phosphatidylinositol-3,4,5-trisphosphate (PIP3); a reaction that is antagonized by the tumor suppressor Pten. PIP3 then phosphorylates and activates Akt, which through a series of subsequent phosphorylation events leads to activation of the mTOR complexes, mTORC1 and mTORC2. mTOR complexes are also kinases that activate via phosphorylation substrates such as S6 and 4E-BP1 that increase transcription of growth promoting genes. Points of pharmacologic inhibition that are currently the focus of drug development are shown.

Text mining of the figure suggests these Homo sapiens genes: PTEN, TSC1, TSC2, RHEB, EIF4E
